Type: synthetic organic

Targets:
Ammonium transporter Rh type A [RHAG] (binding, non-selective; human; PMID 12846905)
Ammonium transporter Rh type C [Rhcg] (binding, non-selective; mouse; PMID 16131648)

Ligand: [14C]methylamine